SWP1, Swp1p (Saccharomyces cerevisiae S288c)
============================================

Lipid-related gene in the LIPID MAPS Proteome Database (LMP006924). Gene ID 855180. UniProt Q02795.

Synonyms: -
Alternate names: Swp1p
EC Number: 2.4.99.18
Catalytic Activity: Dolichyl diphosphooligosaccharide + [protein]- L-asparagine = dolichyl diphosphate + a glycoprotein with the oligosaccharide chain attached by N-beta-D-glycosyl linkage to a protein L-asparagine.
Function: Essential subunit of the N-oligosaccharyl transferase (OST) complex which catalyzes the transfer of a high mannose oligosaccharide from a lipid-linked oligosaccharide donor to an asparagine residue within an Asn-X-Ser/Thr consensus motif in nascent polypeptide chains. N-glycosylation occurs cotranslationally and the complex associates with the Sec61 complex at the channel-forming translocon complex that mediates protein translocation across the endoplasmic reticulum (ER). All subunits are required for a maximal enzyme activity.
Pathway: Protein modification; protein glycosylation.
Similarity: Belongs to the SWP1 family. {ECO:0000305}.
Subcellular Location: Endoplasmic reticulum membrane {ECO:0000250}; Multi-pass membrane protein {ECO:0000250}.
Subunit: Component of the oligosaccharyltransferase (OST) complex, which appears to exist in two assemblies comprising OST1, OST2, OST4, OST5, STT3, SWP1, WPB1, and either OST3 or OST6. WBP1, SWP1 and OST2 probably form a subcomplex. May interact directly with OST1, OST2, OST4, STT3 and WBP1. Interacts with SEC61 and SSS1. {ECO:0000269 PubMed:15831493, ECO:0000269 PubMed:15886282, ECO:0000269 PubMed:8175708, ECO:0000269 PubMed:9405463}.
KEGG pathways: N-Glycan biosynthesis; Protein processing in endoplasmic reticulum; Various types of N-glycan biosynthesis
GO function: transferase activity, transferring glycosyl groups (IEA)
GO process: protein N-linked glycosylation (IPI)
GO component: integral component of membrane (IEA); oligosaccharyltransferase complex (IPI)
Domains: Dolichyl-diphosphooligosaccharide--protein glycosyltransferase subunit Swp1